Pathway figure: Basic structures of the cartilage, molecular sources and main groups of osteoarthritis biomarkers
Paper: Soluble Biomarkers of Osteoporosis and Osteoarthritis, from Pathway Mapping to Clinical Trials: An Update. Előd Ernő Nagy, et al. Clin Interv Aging. 2020;15:501-518. PMC7152733, F2
Candidate Mus musculus genes, from OCR of the figure and alias matching: Comp, Hif1a, Dkk1, Cm, Vtn

Caption: The basic structures of the cartilage, molecular sources and main groups of osteoarthritis biomarkers. Superficial and deep cartilage, synovial membrane and the subchondral bone marrow are all affected in osteoarthritis. Inflammatory cells invade the synovial membrane, the subchondral bone suffers intense remodeling, and the metabolic turnover of the extracellular matrix components is high. Collagen type II fragments: CTX-II, Coll2-1, Helix II, C2M are cleaved and released in the synovial fluid and the blood. Collagen I, III, vitronectin and proteoglycans are also excessively degraded, which results in the loss of matrix. The main groups of osteoarthritis biomarkers: cartilage turnover/anabolic markers, proinflammatory cytokines/chemokines, collagen II fragments, matrix metalloproteinases, and various homeostatic molecules are shown in boxes.Abbreviations: CTX-II, carboxy-terminal cross-linking telopeptide of type II collagen; Coll2-1, collagen type II degradation nonapeptide; C2M, collagen type II degradation hexapeptide.
